EC 3.8.1.9: (R)-2-haloacid dehalogenase

Other names: 2-haloalkanoic acid dehalogenase; 2-haloalkanoid acid halidohydrolase; D-2-haloacid dehalogenase; D-DEX
Class: Hydrolases (EC 3.-.-.-) > Acting on halide bonds (EC 3.8.-.-) > In C-halide compounds (EC 3.8.1.-)
Reaction catalysed:
- an (R)-2-haloacid + H2O = a (2S)-2-hydroxycarboxylate + a halide anion + H(+)
Rhea reactions: an (R)-2-haloacid + H2O = a (2S)-2-hydroxycarboxylate + a halide anion + H(+) (RHEA:22188)
Comments:
- Acts on acids of short chain lengths, C2 to C4, with inversion of configuration at C-2 (see also EC 3.8.1.2, EC 3.8.1.10 and EC 3.8.1.11).

Swiss-Prot proteins (2 in 2 organisms):
- Pseudomonas putida (Arthrobacter siderocapsulatus): hadD (Q52086)
- Rhizobium sp. (strain NHG3): dehI (Q8KLS9)
